RBSN (Homo sapiens): relations recorded in PhosphoSitePlus

RBSN has its phosphorylation controlled by MAPK14 [PMID 16138080, 18220336, 19276368, 21659604, 21712546, 24782546].